2-deoxy-D-ribose 1-phosphate degradation in Salmonella arizonae (strain ATCC BAA-731 / CDC346-86 / RSK2980)

Class: Carbohydrate degradation

Sub-pathway: D-glyceraldehyde 3-phosphate and acetaldehyde from 2-deoxy-alpha-D-ribose 1-phosphate
Step 1 of 2: Phosphopentomutase, gene deoB (SARI_03009), UniProt A9MRA5, EC 5.4.2.7
  2-deoxy-alpha-D-ribose 1-phosphate = 2-deoxy-D-ribose 5-phosphate [RHEA:27658]
  alpha-D-ribose 1-phosphate = D-ribose 5-phosphate [RHEA:18793]
  Cofactors: Mn(2+)
  Location: Cytoplasm
  Evidence for the pathway: by sequence model
